IL-38 on Macrophages and Myocardial Ischemic Injury
Effects of IL-38 on Macrophages and Myocardial Ischemic Injury. Zhiyang Li, et al. Front Immunol. 2022;13:894002. PMC9136064, F1

Regulation of IL-38 on the IL-36 signaling pathway. IL-38, interleukin-38; IL-36, interleukin-36; IL-36R, interleukin-36 receptor; MAPKs, Mitogen-activated protein kinases; NF-kB, Nuclear factor kappa B.

Text mining of the figure suggests these Homo sapiens genes: IL36A, NFKB1, MAPK1, MAPK3, MAPK11, MAPK12, MAPK13, MAPK14, MAPK8, MAPK9, MAPK10
